MNXR135801: fatty-acid-CoA thioesterase (tetradecenoate)

Reaction: CoA (MNXM727276) + tetradecenoic acid (MNXM83847) = tetradecenoyl-CoA (MNXM83848) + H2O (WATER)
Not balanced or not checked.
Compounds:
- CoA (MNXM727276; chebi:57287), C21H32N7O16P3S, charge -4, SMILES CC(C)(COP(=O)([O-])OP(=O)([O-])OC[C@H]1O[C@@H](N2C=NC3=C2N=CN=C3N)[C@H](O)[C@@H]1OP(=O)([O-])[O-])[C@@H](O)C(=O)NCCC(=O)NCCS
- tetradecenoic acid (MNXM83847; chebi:36004), CHO2*, charge 0, SMILES [*]C(=O)O
- tetradecenoyl-CoA (MNXM83848; chebi:26900)
- H2O (WATER; mnx:WATER), H2O, charge 0, SMILES [H]O[H]

The same reaction in each source database:
- ModelSEED rxn08442 (fatty-acid-CoA thioesterase (tetradecenoate); FACOAE141): H2O + Tetradecenoyl-CoA = CoA + 2 H+ + tetradecenoate
